N-Butyryl-L-homoserine lactone (cpd08635) in ModelSEED biochemistry

formula C8H13NO3, charge 0, mass 171.0; SMILES CCCC(=O)N[C@H]1CCOC1=O; InChIKey VFFNZZXXTGXBOG-LURJTMIESA-N

Synonyms: N-(butyryl)-L-homoserine lactone; N-(butyryl)homoserine lactone; PAI-1-2; PAI-2; autoinducer 1-2 (P. aeruginosa)

KEGG C11837; MetaCyc CPD-10784

Formed in:
- S-Adenosyl-L-methionine + Butyryl-ACP <=> H+ + 5-Methylthioadenosine + N-Butyryl-L-homoserine lactone + ACP (rxn13860, EC 2.3.1.184)
Consumed in:
- H2O + N-Butyryl-L-homoserine lactone <=> H+ + Butyrate + homoserine lactone (rxn13813, EC 3.5.1.97)
- H2O + N-Butyryl-L-homoserine lactone => H+ + 2 -(Butylamido)-4-hydroxybutanoic acid (rxn17789, EC 3.1.1.81)
- H2O + N-Butyryl-L-homoserine lactone <=> Butyrate + L-Homoserine lactone (rxn43672)